Organism: Homo sapiens

Complexes listed under this subunit:
1. [this subunit] x2 [PDB; PDB:2v62, PDB:6ncg]

Subunit: VRK2